Reaction: (2E)-geranial + NADPH = (1S,6R)-isopiperitenol + NADP(+)
Not balanced or not checked.
Compounds:
- (2E)-geranial (MNXM1368412; chebi:16980), C10H16O, charge 0, SMILES CC(C)=CCC/C(C)=C/C=O
- NADPH (MNXM738702; chebi:57783), C21H26N7O17P3, charge -4, SMILES NC(=O)C1=CN([C@@H]2O[C@H](COP(=O)([O-])OP(=O)([O-])OC[C@H]3O[C@@H](N4C=NC5=C4N=CN=C5N)[C@H](OP(=O)([O-])[O-])[C@@H]3O)[C@@H](O)[C@H]2O)C=CC1
- (1S,6R)-isopiperitenol (MNXM2038; chebi:15406), C10H16O, charge 0, SMILES C=C(C)[C@H]1CCC(C)=C[C@@H]1O
- NADP(+) (MNXM5; chebi:58349), C21H25N7O17P3, charge -3, SMILES NC(=O)C1=CC=C[N+]([C@@H]2O[C@H](COP(=O)([O-])OP(=O)([O-])OC[C@H]3O[C@@H](N4C=NC5=C4N=CN=C5N)[C@H](OP(=O)([O-])[O-])[C@@H]3O)[C@@H](O)[C@H]2O)=C1

The same reaction in each source database:
- ModelSEED: NADP + H+ + (-)-trans-Isopiperitenol = NADPH + Geranial

Names: alcohol dehydrogenase [NAD(P)+]; ALCOHOL-DEHYDROGENASE-NADP+-RXN.c.metaexp.CPD-263_GERANIAL_NADP_NADPH; alcohol dehydrogenase [NAD(P)]; alcohol:NAD(P)+ oxidoreductase; aldehyde reductase (NADPH/NADH); retinal reductase; alcohol dehydrogenase [NAD(P)(+)]
EC numbers: 1.1.1.71 (alcohol dehydrogenase [NAD(P)(+)])
Source identifiers: ModelSEED rxn36046
MetaNetX MNXR181381
